Reaction: cholest-5-en-3beta-yl (13Z,16Z-docosadienoate) (MNXM1103358) + CoA (MNXM727276) = (13Z,16Z)-docosadienoyl-CoA (MNXM1104537) + cholesterol (MNXM726122)
Mass and charge balanced.
Compounds:
- cholest-5-en-3beta-yl (13Z,16Z-docosadienoate) (MNXM1103358; chebi:166785), C49H84O2, charge 0, SMILES CCCCC/C=C\C/C=C\CCCCCCCCCCCC(=O)O[C@H]1CC[C@@]2(C)C(=CC[C@H]3[C@@H]4CC[C@H]([C@H](C)CCCC(C)C)[C@@]4(C)CC[C@@H]32)C1
- CoA (MNXM727276; chebi:57287), C21H32N7O16P3S, charge -4, SMILES CC(C)(COP(=O)([O-])OP(=O)([O-])OC[C@H]1O[C@@H](N2C=NC3=C2N=CN=C3N)[C@H](O)[C@@H]1OP(=O)([O-])[O-])[C@@H](O)C(=O)NCCC(=O)NCCS
- (13Z,16Z)-docosadienoyl-CoA (MNXM1104537; chebi:234412), C43H70N7O17P3S, charge -4, SMILES CCCCC/C=C\C/C=C\CCCCCCCCCCCC(=O)SCCNC(=O)CCNC(=O)[C@H](O)C(C)(C)COP(=O)([O-])OP(=O)([O-])OC[C@H]1O[C@@H](N2C=NC3=C2N=CN=C3N)[C@H](O)[C@@H]1OP(=O)([O-])[O-]
- cholesterol (MNXM726122; chebi:16113), C27H46O, charge 0, SMILES CC(C)CCC[C@@H](C)[C@H]1CC[C@H]2[C@@H]3CC=C4C[C@@H](O)CC[C@]4(C)[C@H]3CC[C@]12C

The same reaction in each source database:
- BiGG: Coenzyme A + Cholest-5-En-3Beta-Yl (13Z,16Z-Docosadienoate) = Chsterol c + 13Z,16Z-Docosadienoyl Coenzyme A
- MetaCyc: (13Z,16Z)-docosa-13,16-dienoyl-CoA + cholesterol => cholest-5-en-3beta-yl (13Z,16Z-docosadienoate) + coenzyme A
- VMH: cholesterol + 13Z,16Z-Docosadienoyl Coenzyme A => Coenzyme A + Cholest-5-En-3Beta-Yl (13Z,16Z-Docosadienoate)

Names: Acyl Coenzyme A:Cholesterol O-Acyltransferase; sterol O-acyltransferase
EC numbers: 2.3.1.26 (sterol O-acyltransferase)
Source identifiers: BiGG HMR_3682, MetaCyc RXN-20230, VMH HMR_3682
MetaNetX MNXR190287
